Pathway: galactose metabolism
Organism: Haemophilus influenzae (strain PittGG)

Class: Carbohydrate metabolism

Member: Galactokinase, gene galK (CGSHiGG_07595), UniProt A5UHX0, EC 2.7.1.6
  alpha-D-galactose + ATP = alpha-D-galactose 1-phosphate + ADP + H(+) [RHEA:13553]
  Location: Cytoplasm
  Evidence for the pathway: by sequence model
